RHEA:19125: serine--glyoxylate transaminase

Enzyme classification: EC 2.6.1.45, serine--glyoxylate transaminase
Equation: glyoxylate + L-serine = 3-hydroxypyruvate + glycine
Left side:
- glyoxylate: CHEBI:36655; formula C2HO3, charge -1; SMILES O=CC(=O)[O-]
- L-serine [L-serine zwitterion]: CHEBI:33384; formula C3H7NO3, charge 0; SMILES [NH3+][C@@H](CO)C(=O)[O-]
Right side:
- 3-hydroxypyruvate: CHEBI:17180; formula C3H3O4, charge -1; SMILES O=C([O-])C(=O)CO
- glycine [glycine zwitterion]: CHEBI:57305; formula C2H5NO2, charge 0; SMILES [NH3+]CC(=O)[O-]
Reaction SMILES (left to right): [H]C(=O)C(=O)[O-].[NH3+][C@@H](CO)C(=O)[O-]>>O=C([O-])C(=O)CO.[NH3+]CC(=O)[O-]
Status: approved, chemically balanced.
Gene Ontology function: GO:0050281 L-serine:glyoxylate transaminase activity
Cross-references: KEGG R00588; MetaCyc SERINE--GLYOXYLATE-AMINOTRANSFERASE-RXN
Specific form of: an L-alpha-amino acid + glyoxylate = a 2-oxocarboxylate + glycine (RHEA:81619)

Enzymes curated in Swiss-Prot (6 proteins, 6 organisms):
- Arabidopsis thaliana (Mouse-ear cress): AGT1, Serine--glyoxylate aminotransferase (Q56YA5; physiological direction left-to-right and right-to-left; experimental; PMID:18235971, PMID:23098902)
- Drosophila melanogaster (Fruit fly): Agxt, Alanine--glyoxylate aminotransferase (Q9W3Z3; experimental; PMID:12220660)
- Hyphomicrobium methylovorum: sgaA, Serine--glyoxylate aminotransferase (O08374; experimental; PMID:8898880)
- Methylorubrum extorquens (strain ATCC 14718 / DSM 1338 / JCM 2805 / NCIMB 9133 / AM1) (Methylobacterium extorquens): sgaA, Serine--glyoxylate aminotransferase (P55819; experimental; PMID:8144463)
- Triticum aestivum (Wheat): Serine--glyoxylate aminotransferase (P84188; experimental; PMID:15940352)
- Zea mays (Maize): Serine--glyoxylate aminotransferase (P84187; experimental; PMID:15940352)

Literature: PMID:1814136, PMID:23098902, PMID:15940352, PMID:12220660, PMID:12418230, PMID:11368164
